Reaction: 6-thioxanthine 5'-monophosphate:L-glutamine amido-ligase (AMP-forming)
KEGG reaction R08244

[Equation]
6-Thioxanthine 5'-monophosphate + ATP + L-Glutamine + H2O <=> 6-Thioguanosine monophosphate + AMP + Diphosphate + L-Glutamate

[Compounds]
- H2O (C00001, H2O)
- ATP (C00002, C10H16N5O13P3)
- Diphosphate (C00013, H4P2O7)
- AMP (C00020, C10H14N5O7P)
- L-Glutamate (C00025, C5H9NO4)
- L-Glutamine (C00064, C5H10N2O3)
- 6-Thioxanthine 5'-monophosphate (C16618, C10H13N4O8PS)
- 6-Thioguanosine monophosphate (C16619, C10H14N5O7PS)

[Substrate-product pairs]
- L-Glutamate / L-Glutamine (RC00010)
- 6-Thioxanthine 5'-monophosphate / 6-Thioguanosine monophosphate (RC00204)

[Pathways]
- Drug metabolism - other enzymes (map00983)

[Enzymes]
- GMP synthase (glutamine-hydrolysing) (EC 6.3.5.2)

[Orthologs]
- GMP synthase (glutamine-hydrolysing) (guaA, GMPS, K01951): human GMPS; budding yeast GUA1; Arabidopsis AT1G63660; E. coli guaA
